Regulated entity: NOLC1
Type: protein
Organism: Homo sapiens
Identifier: Q14978
Protein name: Nucleolar and coiled-body phosphoprotein 1

Curated causal relations that act on it:
- PRKACA (cAMP-dependent protein kinase catalytic subunit alpha) up-regulates the activity of NOLC1 by phosphorylation at Ser622 (KKGEKRAsSPFRRVR), Ser623 (KGEKRASsPFRRVRE).
  Evidence (PMID 12167624; in vitro): PKA-dependent Nopp140 phosphorylation is important for its role in agp gene activation. both Ser627 and Ser628 are phosphorylated by PKA.
- PRKACA (cAMP-dependent protein kinase catalytic subunit alpha) up-regulates NOLC1 by phosphorylation at Ser623 (KGEKRASsPFRRVRE).
  Evidence (PMID 12167624; Homo sapiens): Here we demonstrate that protein kinase a (pka)-dependent phosphorylation of nopp140 at ser 627, together with c/ebpbeta, induces agp gene expression synergistically.